Candidate Homo sapiens genes, from OCR of the figure and alias matching: SLC5A2, SLC2A5, PCK2, G6PC1, G6PC2, G6PC3, AKT1, AKT2, AKT3, PRKAA1, PRKAA2, PRKAB1, PRKAB2, PRKAG1, PRKAG2, PRKAG3

Caption: The blood glucose lowering mechanism of Lactiplantibacillus plantarum.Lactiplantibacillus plantarum lowering glucose level through gut microbiota, which can regulate the expression of Phosphoenolpyruvate carboxykinase (PEPCK) and Glucose-6-phosphatase (G6Pase), as well the Adenosine 5‘-monophosphate activated protein kinase (AMPK)/protein kinase B (Akt) signaling pathway, meanwhile reducing the level of transporter SGLT2, GLUT5, glycated hemoglobin (HbA1c), and fasting glucose. Immune cell function is regarded as a possible mechanism but still needs further study. (“+” means upregulation, “−“ means downregulation and “±“ means upregulation or downregulation) (Created with Biorender.com).
Paper: The Mechanisms of the Potential Probiotic Lactiplantibacillus plantarum against Cardiovascular Disease and the Recent Developments in its Fermented Foods. Zhe Wang, et al. Foods. 2022 Sep;11(17):2549. PMC9455256, F4
Pathway figure: Mechanisms of the Potential Probiotic Lactiplantibacillus plantarum against Cardiovascular Disease and the Recent Developments in its Fermented Foods
